iSDY_1059: Membrane Lipid Metabolism
Organism: Shigella dysenteriae Sd197
52 reactions and 14 genes.

1. Acyl-CoA dehydrogenase (butanoyl-CoA), EC 1.3.99.3, 1.3.8.1, 1.3.99.-, 1.3.3.6, 1.3.8.7
   Butanoyl-CoA + FAD ⇌ Crotonoyl-CoA + FADH2  (cytosol)
   Genes: fadE
   Rhea 24006, 30733; KEGG R01175; MetaNetX MNXR95302

2. 3-hydroxyacyl-CoA dehydratase (3-hydroxybutanoyl-CoA), EC 4.2.1.150, 4.2.1.17, 4.2.1.55
   (S)-3-Hydroxybutanoyl-CoA ⇌ Crotonoyl-CoA + H2O  (cytosol)
   Genes: fadB or SDY_2542
   Rhea 26559, 26558; KEGG R03026; MetaNetX MNXR97883

3. Acyl-CoA dehydrogenase (hexanoyl-CoA), EC 1.3.99.3
   FAD + Hexanoyl-CoA (n-C6:0CoA) ⇌ FADH2 + Trans-Hex-2-enoyl-CoA  (cytosol)
   Genes: fadE
   MetaNetX MNXR95303

4. 3-hydroxyacyl-CoA dehydratase (3-hydroxyhexanoyl-CoA), EC 4.2.1.17, 4.2.1.74
   (S)-3-Hydroxyhexanoyl-CoA ⇌ H2O + Trans-Hex-2-enoyl-CoA  (cytosol)
   Genes: fadB or SDY_2542
   Rhea 30548, 30547; KEGG R04749; MetaNetX MNXR97886

5. Acyl-CoA dehydrogenase (octanoyl-CoA), EC 1.3.99.3, 1.3.99.-, 1.3.3.6, 1.3.8.8, 1.3.8.7
   FAD + Octanoyl-CoA (n-C8:0CoA) ⇌ FADH2 + Trans-Oct-2-enoyl-CoA  (cytosol)
   Genes: fadE
   Rhea 48182, 30945; KEGG R03777; MetaNetX MNXR95304

6. 3-hydroxyacyl-CoA dehydratase (3-hydroxyoctanoyl-CoA), EC 4.2.1.17, 4.2.1.74
   (S)-3-Hydroxyoctanoyl-CoA ⇌ H2O + Trans-Oct-2-enoyl-CoA  (cytosol)
   Genes: fadB or SDY_2542
   Rhea 31202, 31200; KEGG R04746; MetaNetX MNXR97888

7. Acyl-CoA dehydrogenase (decanoyl-CoA), EC 1.3.99.3
   Decanoyl-CoA (n-C10:0CoA) + FAD ⇌ Trans-Dec-2-enoyl-CoA + FADH2  (cytosol)
   Genes: fadE
   MetaNetX MNXR95298

8. 3-hydroxyacyl-CoA dehydratase (3-hydroxydecanoyl-CoA), EC 4.2.1.17, 4.2.1.74
   (S)-3-Hydroxydecanoyl-CoA ⇌ Trans-Dec-2-enoyl-CoA + H2O  (cytosol)
   Genes: fadB or SDY_2542
   Rhea 31193, 31191; KEGG R04744; MetaNetX MNXR97889

9. Acyl-CoA dehydrogenase (dodecanoyl-CoA), EC 1.3.99.3, 1.3.99.-, 1.3.3.6, 1.3.8.8, 1.3.8.7
   Dodecanoyl-CoA (n-C12:0CoA) + FAD ⇌ Trans-Dodec-2-enoyl-CoA + FADH2  (cytosol)
   Genes: fadE
   Rhea 47298, 47296; KEGG R03857; MetaNetX MNXR95299

10. 3-hydroxyacyl-CoA dehydratase (3-hydroxydodecanoyl-CoA), EC 4.2.1.17, 4.2.1.74
   (S)-3-Hydroxydodecanoyl-CoA ⇌ Trans-Dodec-2-enoyl-CoA + H2O  (cytosol)
   Genes: fadB or SDY_2542
   Rhea 31078, 31075; KEGG R04170; MetaNetX MNXR97890

11. Acyl-CoA dehydrogenase (tetradecanoyl-CoA), EC 1.3.99.3, 1.3.8.9, 1.3.99.-, 1.3.3.6, 1.3.8.8, 1.3.8.7
   FAD + Tetradecanoyl-CoA (n-C14:0CoA) ⇌ FADH2 + Trans-Tetradec-2-enoyl-CoA  (cytosol)
   Genes: fadE
   Rhea 28361, 28358; KEGG R03990; MetaNetX MNXR95300

12. 3-cis-2-trans-enoyl-CoA isomerase, EC 5.3.3.8
   Tetradecenoyl-CoA (n-C14:1CoA) ⇌ Trans-Tetradec-2-enoyl-CoA  (cytosol)
   Genes: fadB
   MetaNetX MNXR96940

13. 3-hydroxyacyl-CoA dehydratase (3-hydroxytetradecanoyl-CoA), EC 4.2.1.17, 4.2.1.74
   (S)-3-Hydroxytetradecanoyl-CoA ⇌ H2O + Trans-Tetradec-2-enoyl-CoA  (cytosol)
   Genes: fadB or SDY_2542
   Rhea 31173, 31171; KEGG R04740; MetaNetX MNXR97891

14. Acyl-CoA dehydrogenase (octadecanoyl-CoA)
   FAD + Stearoyl-CoA (n-C18:0CoA) ⇌ FADH2 + Trans-Octadec-2-enoyl-CoA  (cytosol)
   Genes: fadE
   Rhea 40846, 47240; MetaNetX MNXR95317

15. 3-cis-2-trans-enoyl-CoA isomerase, EC 5.3.3.8
   Octadecenoyl-CoA (n-C18:1CoA) ⇌ Trans-Octadec-2-enoyl-CoA  (cytosol)
   Genes: fadB
   MetaNetX MNXR96942

16. 3-hydroxyacyl-CoA dehydratase (3-hydroxyoctadecanoyl-CoA), EC 4.2.1.134, 4.2.1.17
   (S)-3-Hydroxyoctadecanoyl-CoA ⇌ H2O + Trans-Octadec-2-enoyl-CoA  (cytosol)
   Genes: fadB or SDY_2542
   MetaNetX MNXR97893

17. 3-cis-2-trans-enoyl-CoA isomerase, EC 5.3.3.8
   Hexadecenoyl-CoA (n-C16:1CoA) ⇌ Trans-Hexadec-2-enoyl-CoA  (cytosol)
   Genes: fadB
   MetaNetX MNXR96941

18. Acyl-CoA dehydrogenase (hexadecanoyl-CoA), EC 1.3.99.3, 1.3.8.9, 1.3.99.-, 1.3.3.6, 1.3.8.8, 1.3.8.7
   FAD + Palmitoyl-CoA (n-C16:0CoA) ⇌ FADH2 + Trans-Hexadec-2-enoyl-CoA  (cytosol)
   Genes: fadE
   Rhea 43449, 30748; KEGG R01279; MetaNetX MNXR95301

19. 3-hydroxyacyl-CoA dehydratase (3-hydroxyhexadecanoyl-CoA), EC 4.2.1.17, 4.2.1.74
   (S)-3-Hydroxyhexadecanoyl-CoA ⇌ H2O + Trans-Hexadec-2-enoyl-CoA  (cytosol)
   Genes: fadB or SDY_2542
   Rhea 31163, 31166; KEGG R04738; MetaNetX MNXR97892

20. 3-cis-2-trans-enoyl-CoA isomerase, EC 5.3.3.8
   Hexadecenoyl-CoA (n-C16:1CoA) → Trans-Hexadec-2-enoyl-CoA  (cytosol)
   Genes: fadB
   MetaNetX MNXR96941

21. 3-cis-2-trans-enoyl-CoA isomerase, EC 5.3.3.8
   Tetradecenoyl-CoA (n-C14:1CoA) → Trans-Tetradec-2-enoyl-CoA  (cytosol)
   Genes: fadB
   MetaNetX MNXR96940

22. 3-cis-2-trans-enoyl-CoA isomerase, EC 5.3.3.8
   Octadecenoyl-CoA (n-C18:1CoA) → Trans-Octadec-2-enoyl-CoA  (cytosol)
   Genes: fadB
   MetaNetX MNXR96942

23. Acetyl-CoA C-acetyltransferase, EC 2.3.1.9
   2 Acetyl-CoA ⇌ Acetoacetyl-CoA + CoA  (cytosol)
   Genes: SDY_2543 or fadA
   Rhea 21038, 21037; KEGG R00238; MetaNetX MNXR95194

24. 3-hydroxyacyl-CoA dehydrogenase (acetoacetyl-CoA), EC 1.1.1.35
   Acetoacetyl-CoA + H+ + NADH ⇌ (S)-3-Hydroxybutanoyl-CoA + NAD+  (cytosol)
   Genes: fadB or SDY_2542
   Rhea 30801, 30802; KEGG R01975; MetaNetX MNXR100541

25. 3-hydroxyacyl-CoA dehydrogenase (acetoacetyl-CoA), EC 1.1.1.35
   (S)-3-Hydroxybutanoyl-CoA + NAD+ → Acetoacetyl-CoA + H+ + NADH  (cytosol)
   Genes: fadB or SDY_2542
   Rhea 30801, 30802; KEGG R01975; MetaNetX MNXR100541

26. Acetyl-CoA C-acyltransferase (butanoyl-CoA) (r), EC 2.3.1.9, 2.3.1.16
   Acetyl-CoA + Butanoyl-CoA ⇌ 3-Oxohexanoyl-CoA + CoA  (cytosol)
   Genes: SDY_2543 or fadA
   Rhea 31114, 31113; KEGG R01177; MetaNetX MNXR95196

27. 3-hydroxyacyl-CoA dehydrogenase (3-oxohexanoyl-CoA), EC 1.1.1.35, 1.1.1.211
   3-Oxohexanoyl-CoA + H+ + NADH ⇌ (S)-3-Hydroxyhexanoyl-CoA + NAD+  (cytosol)
   Genes: fadB or SDY_2542
   Rhea 31145, 31144; KEGG R04748; MetaNetX MNXR100543

28. 3-hydroxyacyl-CoA dehydrogenase (3-oxohexanoyl-CoA), EC 1.1.1.35, 1.1.1.211
   (S)-3-Hydroxyhexanoyl-CoA + NAD+ → 3-Oxohexanoyl-CoA + H+ + NADH  (cytosol)
   Genes: fadB or SDY_2542
   Rhea 31145, 31144; KEGG R04748; MetaNetX MNXR100543

29. Acetyl-CoA C-acyltransferase (hexanoyl-CoA) (r), EC 2.3.1.9
   Acetyl-CoA + Hexanoyl-CoA (n-C6:0CoA) ⇌ 3-Oxooctanoyl-CoA + CoA  (cytosol)
   Genes: SDY_2543 or fadA
   MetaNetX MNXR95197

30. 3-hydroxyacyl-CoA dehydrogenase (3-oxooctanoyl-CoA), EC 1.1.1.35, 1.1.1.211
   3-Oxooctanoyl-CoA + H+ + NADH ⇌ (S)-3-Hydroxyoctanoyl-CoA + NAD+  (cytosol)
   Genes: fadB or SDY_2542
   Rhea 31196, 31198; KEGG R04745; MetaNetX MNXR100544

31. 3-hydroxyacyl-CoA dehydrogenase (3-oxooctanoyl-CoA), EC 1.1.1.35, 1.1.1.211
   (S)-3-Hydroxyoctanoyl-CoA + NAD+ → 3-Oxooctanoyl-CoA + H+ + NADH  (cytosol)
   Genes: SDY_2542 or fadB
   Rhea 31196, 31198; KEGG R04745; MetaNetX MNXR100544

32. Acetyl-CoA C-acyltransferase (octanoyl-CoA) (r), EC 2.3.1.9, 2.3.1.16
   Acetyl-CoA + Octanoyl-CoA (n-C8:0CoA) ⇌ 3-Oxodecanoyl-CoA + CoA  (cytosol)
   Genes: SDY_2543 or fadA
   Rhea 31087, 31089; KEGG R03778; MetaNetX MNXR95198

33. 3-hydroxyacyl-CoA dehydrogenase (3-oxodecanoyl-CoA), EC 1.1.1.35, 1.1.1.211
   3-Oxodecanoyl-CoA + H+ + NADH ⇌ (S)-3-Hydroxydecanoyl-CoA + NAD+  (cytosol)
   Genes: fadB or SDY_2542
   Rhea 31190, 31187; KEGG R04743; MetaNetX MNXR100545

34. 3-hydroxyacyl-CoA dehydrogenase (3-oxodecanoyl-CoA), EC 1.1.1.35, 1.1.1.211
   (S)-3-Hydroxydecanoyl-CoA + NAD+ → 3-Oxodecanoyl-CoA + H+ + NADH  (cytosol)
   Genes: fadB or SDY_2542
   Rhea 31190, 31187; KEGG R04743; MetaNetX MNXR100545

35. Acetyl-CoA C-acyltransferase (decanoyl-CoA) (r), EC 2.3.1.9
   Acetyl-CoA + Decanoyl-CoA (n-C10:0CoA) ⇌ 3-Oxododecanoyl-CoA + CoA  (cytosol)
   Genes: SDY_2543 or fadA
   MetaNetX MNXR95199

36. 3-hydroxyacyl-CoA dehydrogenase (3-oxododecanoyl-CoA), EC 1.1.1.35, 1.1.1.211
   3-Oxododecanoyl-CoA + H+ + NADH ⇌ (S)-3-Hydroxydodecanoyl-CoA + NAD+  (cytosol)
   Genes: fadB or SDY_2542
   Rhea 31182, 31181; KEGG R04741; MetaNetX MNXR100546

37. 3-hydroxyacyl-CoA dehydrogenase (3-oxododecanoyl-CoA), EC 1.1.1.35, 1.1.1.211
   (S)-3-Hydroxydodecanoyl-CoA + NAD+ → 3-Oxododecanoyl-CoA + H+ + NADH  (cytosol)
   Genes: fadB or SDY_2542
   Rhea 31182, 31181; KEGG R04741; MetaNetX MNXR100546

38. Acetyl-CoA C-acyltransferase (dodecanoyl-CoA) (r), EC 2.3.1.9, 2.3.1.16
   Acetyl-CoA + Dodecanoyl-CoA (n-C12:0CoA) ⇌ 3-Oxotetradecanoyl-CoA + CoA  (cytosol)
   Genes: SDY_2543 or fadA
   Rhea 31093, 31094; KEGG R03858; MetaNetX MNXR95201

39. 3-hydroxyacyl-CoA dehydrogenase (3-oxotetradecanoyl-CoA), EC 1.1.1.35, 1.1.1.211
   3-Oxotetradecanoyl-CoA + H+ + NADH ⇌ (S)-3-Hydroxytetradecanoyl-CoA + NAD+  (cytosol)
   Genes: fadB or SDY_2542
   Rhea 31169, 31167; KEGG R04739; MetaNetX MNXR100547

40. 3-hydroxyacyl-CoA dehydrogenase (3-oxotetradecanoyl-CoA), EC 1.1.1.35, 1.1.1.211
   (S)-3-Hydroxytetradecanoyl-CoA + NAD+ → 3-Oxotetradecanoyl-CoA + H+ + NADH  (cytosol)
   Genes: fadB or SDY_2542
   Rhea 31169, 31167; KEGG R04739; MetaNetX MNXR100547

41. Acetyl-CoA C-acyltransferase (tetradecanoyl-CoA) (r), EC 2.3.1.9, 2.3.1.16, 2.3.1.155
   Acetyl-CoA + Tetradecanoyl-CoA (n-C14:0CoA) ⇌ 3-Oxohexadecanoyl-CoA + CoA  (cytosol)
   Genes: SDY_2543 or fadA
   Rhea 18163, 18164; KEGG R03991; MetaNetX MNXR95203

42. 3-hydroxyacyl-CoA dehydrogenase (3-oxohexadecanoyl-CoA), EC 1.1.1.35, 1.1.1.211
   3-Oxohexadecanoyl-CoA + H+ + NADH ⇌ (S)-3-Hydroxyhexadecanoyl-CoA + NAD+  (cytosol)
   Genes: fadB or SDY_2542
   Rhea 31161, 31160; KEGG R04737; MetaNetX MNXR100548

43. 3-hydroxyacyl-CoA dehydrogenase (3-oxohexadecanoyl-CoA), EC 1.1.1.35, 1.1.1.211
   (S)-3-Hydroxyhexadecanoyl-CoA + NAD+ → 3-Oxohexadecanoyl-CoA + H+ + NADH  (cytosol)
   Genes: fadB or SDY_2542
   Rhea 31161, 31160; KEGG R04737; MetaNetX MNXR100548

44. Acetyl-CoA acyltransferase (hexadecanoyl-CoA), (r)
   3-Oxooctadecanoyl-CoA + CoA ⇌ Acetyl-CoA + Palmitoyl-CoA (n-C16:0CoA)  (cytosol)
   Genes: SDY_2543 or fadA
   Rhea 35282, 35280; MetaNetX MNXR95204

45. Acetyl-CoA carboxylase, EC 6.4.1.2
   Acetyl-CoA + ATP + Bicarbonate → ADP + H+ + Malonyl CoA + Phosphate  (cytosol)
   Genes: accA and accD and accB and accC
   Rhea 11308, 11311; KEGG R00742; MetaNetX MNXR95219

46. Malonyl-CoA-ACP transacylase, EC 2.3.1.85, 2.3.1.86, 2.3.1.0, 2.3.1.39, 2.3.1.-
   Acyl carrier protein + Malonyl CoA ⇌ CoA + Malonyl-[acyl-carrier protein]  (cytosol)
   Genes: acpP and fabD
   KEGG R01626; MetaNetX MNXR101421

47. Beta-ketoacyl-ACP synthase, EC 2.3.1.180, 2.3.1.85, 2.3.1.86, 2.3.1.179, 2.3.1.-, 2.3.1.41
   Acetyl-ACP + H+ + Malonyl-[acyl-carrier protein] → Acyl carrier protein + Acetoacetyl-ACP + CO2  (cytosol)
   Genes: fabB or fabF
   KEGG R04355; MetaNetX MNXR100912

48. Acetyl-CoA ACP transacylase, EC 2.3.1.180, 2.3.1.85, 2.3.1.86, 2.3.1.179, 2.3.1.-, 2.3.1.38, 2.3.1.41
   Acyl carrier protein + Acetyl-CoA ⇌ Acetyl-ACP + CoA  (cytosol)
   Genes: acpP and fabH
   KEGG R01624; MetaNetX MNXR95376

49. Beta-ketoacyl-ACP synthase (2), EC 2.3.1.180
   Acetyl-CoA + H+ + Malonyl-[acyl-carrier protein] → Acetoacetyl-ACP + CO2 + CoA  (cytosol)
   Genes: fabH
   KEGG R10707; MetaNetX MNXR100913

50. Malonyl-ACP decarboxylase, EC 4.1.1.87
   H+ + Malonyl-[acyl-carrier protein] → Acetyl-ACP + CO2  (cytosol)
   Genes: fabB
   KEGG R09482; MetaNetX MNXR101327

51. 3-hydroxyacyl-CoA dehydrogenase (3-oxooctadecanoyl-CoA), peroxisomal, EC 1.1.1.35
   3-Oxooctadecanoyl-CoA + H+ + NADH ⇌ (S)-3-Hydroxyoctadecanoyl-CoA + NAD+  (cytosol)
   Genes: fadB or SDY_2542
   MetaNetX MNXR100549

52. 3-hydroxyacyl-CoA dehydrogenase (3-oxooctadecanoyl-CoA), EC 1.1.1.35
   (S)-3-Hydroxyoctadecanoyl-CoA + NAD+ → 3-Oxooctadecanoyl-CoA + H+ + NADH  (cytosol)
   Genes: fadB or SDY_2542
   MetaNetX MNXR100549

Genes: SDY_2543, fadA, accA, accD, accB, accC, fadE, acpP, fabH, fadB, SDY_2542, fabB, fabF, fabD